# S-adenosyl-L-methionine:3-(aminomethyl)indole N-methyltransferase (gramine-forming)
KEGG reaction R11697

[Equation]
2 S-Adenosyl-L-methionine + 3-(Aminomethyl)indole <=> 2 S-Adenosyl-L-homocysteine + Gramine

[Compounds]
S-Adenosyl-L-methionine (C00019, C15H22N6O5S)
S-Adenosyl-L-homocysteine (C00021, C14H20N6O5S)
Gramine (C08304, C11H14N2)
3-(Aminomethyl)indole (C21601, C9H10N2)

[Substrate-product pairs]
Gramine / 3-(Aminomethyl)indole (RC03038)

[Enzymes]
3-aminomethylindole N-methyltransferase (EC 2.1.1.340)

[Orthologs]
3-aminomethylindole N-methyltransferase (NMT, K21937)

[Comment]
two-step reaction (see R11698+R11699)

[Cross-references]
RHEA: 52267
